microRNA: mmu-miR-130b-3p
Species: Mus musculus
Database: miRTarBase
Content: experimentally tested microRNA to target interactions; genes are those of the organism named

Repressed targets with strong evidence (3):
- Irf1 (interferon regulatory factor 1): Luciferase reporter assay (site UGUACUAGGAGACAAUUGCACUA, UGUACUAGGAGACAAGUCUAUAC); PMID 27111096
- Meox2 (mesenchyme homeobox 2): Luciferase reporter assay, qRT-PCR, Western blot; PMID 21941297
- Tgfb1 (transforming growth factor, beta 1): Luciferase reporter assay, qRT-PCR (site GUGGGGUCCUUUCUG---UGCACUAU); PMID 25204661

Weak evidence from HITS-CLIP, PMID 21258322 (3):
Homez Inpp5e Map3k12

Weak evidence from HITS-CLIP, PMID 23142080 (3):
- Fgfr1op2 (FGFR1 oncogene partner 2)
- Nfia (nuclear factor I/A)
- Timp2 (tissue inhibitor of metalloproteinase 2)

Weak evidence from HITS-CLIP, PMID 23597149 (2):
Mup13, Mup7

Weak evidence from HITS-CLIP, PMID 25083871 (6):
- Ubap2l (ubiquitin-associated protein 2-like)
- Kdm2a (lysine (K)-specific demethylase 2A)
- Snx27 (sorting nexin family member 27)
- Tmem25 (transmembrane protein 25)
- Acbd5 (acyl-Coenzyme A binding domain containing 5)
- Arrdc3 (arrestin domain containing 3)
